Pathway figure: Flavonoid compounds exerting protective effects against brain injury after ICH
Paper: Protective effects of flavonoids against intracerebral and subarachnoid hemorrhage (Review). Hanpeng Dong, et al. Exp Ther Med. 2024 Sep;28(3). PMC11273248, F1
Possible Homo sapiens genes, matched automatically to the figure's text: TRAF6, BAX, CASP3, NLRP3, NQO1, CASP1

Caption: Mechanisms of flavonoid compounds exerting protective effects against brain injury after ICH. (A) Puerarin activates the PI3K/Akt pathway and reduces NF-κB activation, increases the expression level of Bcl-2 and inhibits the expression of Bax and Caspase-3, thereby inhibiting ICH-induced apoptosis. (B) Calycosin, luteolin and isoliquiritigenin protects ICH by modulating Nrf2. They both activate Nrf2 and promote its nuclear translocation, thereby inhibiting OS. In addition, calycosin and isoliquiritigenin further inhibit NF-κB and/or NLRP3-mediated inflammation through promoting Nrf2. (C) Luteolin inhibits the activation of the TLR4/TRAF6/NF-κB signaling pathway by binding to TRAF6, thus reducing inflammation. (D) Quercetin, baicalein and procyanidins increase the activities of SOD and GSH-Px, while decreasing the MDA level, and thus improves oxidative damage after ICH. (E) Baicalein and isoliquiritigenin inhibit NLRP3-mediated inflammation by inhibiting ROS production. (F) Didymin upregulates the expression of RKIP; RKIP combines with Asc, thus inhibiting the assembly of NLRP3 inflammasomes, to inhibit NLRP3-mediated inflammatory response. (G) Quercetin inhibits apoptosis mediated by cleaved Caspase-3. (H) Baicalin downregulates the expression of PAR-1 to inhibit cellular apoptosis. (I) Baicalin inhibits the expression of MMPs to ameliorate the disruption of BBB. (J) Breviscapine attenuates the inflammatory response by inhibiting the activation of NF-κB. (K) Eupatilin and pinocembrin lower the expression of TLR4 and downregulate NF-κB signaling to inhibit the inflammatory response. (L) Hesperidin promotes the expression of TGF-β1 to inhibit expression of MMPs, thus protecting the BBB from disruption. ICH, intracerebral hemorrhage; OS, oxidative stress; SOD, superoxide dismutase; GSH-Px, glutathione peroxidase; MDA, malondialdehyde; ROS, reactive oxygen species; RKIP, RAF kinase inhibitor protein; PAR-1, protease-activating receptor-1; MMP, matrix metalloproteinases; BBB, blood-brain barrier
